Organism: Homo sapiens

Regulation collected from pathway and interaction resources:
INHBA (Inhibin beta A chain) activates [this gene product] [CellCall, CellTalkDB, DIP, DLRP, EMBRACE, Fantom5, Guide2Pharma, HINT, HPMR, HPRD, Ramilowski2015, SPIKE, STRING, Wang, connectomeDB2020, iTALK; PMID 81675688397373, 8167568, 7890768, 9605406, 22267736, 35005539, 8397373, 84, 16189514]
ACVR2B (Activin receptor type-2B) activates [this gene product] [BioGRID, HINT, HPRD, InnateDB, PhosphoPoint, SIGNOR, Wang, iPTMnet; PMID 8622651, 12364468, 33961781, 16446785, 18988627, 23180781, 23331499]
ACVR2A (Activin receptor type-2A) activates [this gene product] [DIP, HINT, InnateDB, PhosphoPoint, SIGNOR, Wang; PMID 8612709, 9032295, 12682303]
CRIPTO (Protein Cripto) activates [this gene product] [BioGRID, CellTalkDB, Cellinker, EMBRACE, Fantom5, HINT, HPRD, Ramilowski2015, Reactome, SIGNOR, STRING, connectomeDB2020, iTALK; PMID 11909953, 28126904, 19874624]
INHBB (Inhibin beta B chain) activates [this gene product] [CellCall, CellTalkDB, DLRP, EMBRACE, Fantom5, Guide2Pharma, HPRD, Ramilowski2015, STRING, Wang, connectomeDB2020, iTALK; PMID 11266516, 12032389, 15196700]
ACTR2 (Actin-related protein 2) activates [this gene product] [SignaLink3; PMID 16446785, 23331499]
DACT2 (Dapper homolog 2) inhibits [this gene product] [SPIKE; PMID 17197390, 21718540]
NODAL (Nodal homolog) activates [this gene product] [CellCall, CellTalkDB, EMBRACE, Fantom5, HPMR, Ramilowski2015, Reactome, SIGNOR, STRING, Wang, connectomeDB2020, iTALK; PMID 11952836, 19874624]
ACVR1 (Activin receptor type-1) acts on [this gene product] [PhosphoPoint, SPIKE; PMID 16189514]
BMP3 (Bone morphogenetic protein 3) acts on [this gene product] [Cellinker; PMID 27252362]
BMP7 (Bone morphogenetic protein 7) acts on [this gene product] [Cellinker; PMID 31619522]
CFC1 (Cryptic protein) acts on [this gene product] [CellTalkDB, Reactome; PMID 32196115]
GDF1 (Embryonic growth/differentiation factor 1) activates [this gene product] [CellTalkDB, Guide2Pharma, Reactome; PMID 32196115]
GDF10 (Growth/differentiation factor 10) activates [this gene product] [CellTalkDB, EMBRACE, Fantom5, Guide2Pharma, STRING, iTALK; PMID 22155034]
GDF11 (Growth/differentiation factor 11) activates [this gene product] [CellTalkDB, EMBRACE, Fantom5, HPMR, Ramilowski2015, STRING, Wang, connectomeDB2020, iTALK; PMID 12414726]
IGSF1 (Immunoglobulin superfamily member 1) acts on [this gene product] [Cellinker, HPRD; PMID 11266516]
INHBC (Inhibin beta C chain) activates [this gene product] [CellCall, CellTalkDB, DLRP, EMBRACE, Fantom5, HPRD, Ramilowski2015, Wang, iTALK; PMID 12651901]
LEFTY1 (Left-right determination factor 1) acts on [this gene product] [CellTalkDB, Reactome; PMID 32196115]
LEFTY2 (Left-right determination factor 2) acts on [this gene product] [CellTalkDB, Reactome; PMID 32196115]
Signalling regulators without a cited paper, each inhibits [this gene product]: BAMBI [KEGG]
Signalling regulators without a cited paper, each activates [this gene product]: CPAP, TGFB1 [KEGG]; GDF3, GDF7, GDF9 [Guide2Pharma]; INHA [DLRP, EMBRACE, Guide2Pharma, iTALK]; INHBE [EMBRACE, STRING, Wang, iTALK]
FOXP3 (Forkhead box protein P3) regulates transcription of [this gene product] [HTRIdb; PMID 20554955]
hsa-miR-135b-5p targets the mRNA of [this gene product] [miRTarBase; PMID 24802670]
hsa-miR-199a-5p targets the mRNA of [this gene product] [miRTarBase; PMID 25258381]
hsa-miR-24-3p targets the mRNA of [this gene product] [miRTarBase, miRecords; PMID 17906079]
hsa-miR-574-3p targets the mRNA of [this gene product] [miRTarBase; PMID 31562301]
Phosphorylation at Thr206 by ACVR2B [SIGNOR; PMID 8622651]
Binding partners, no direction known: APELA [KEGG]; FKBP1A [HINT, InnateDB, Lit-BM-17; PMID 15908921, 16720724]

Intercellular roles and location: cell surface, extracellular, intracellular, plasma membrane, plasma membrane transmembrane, receptor, transmembrane, transmembrane predicted
SIGNOR pathways: Multiple sclerosis
SignaLink pathways: TGF

Target: ACVR1B
Identifier: P36896
Protein name: Activin receptor type-1B